a HypB hydrogenase accessory protein (cpd48777) in ModelSEED biochemistry

MetaCyc HypB

Formed in:
- a HypA hydrogenase accessory protein + Ni-[HypB hydrogenase accessory protein] <=> a HypB hydrogenase accessory protein (rxn58358)
Consumed in:
- H2O + GTP + Ni2+ + a HypB hydrogenase accessory protein <=> Phosphate + GDP + H+ (rxn57587)